# YY1 mutation
KEGG variant 7528v1, Homo sapiens
Type: Loss of function
Gene: YY1  transcriptional repressor protein YY1

Variations
mutations; OmimVar: 600013

Networks
Epigenetic regulation by Polycomb complexes (nt06523)

Diseases
Gabriele-de Vries syndrome (H02490)

References
Gabriele M et al. YY1 Haploinsufficiency Causes an Intellectual Disability Syndrome Featuring Transcriptional and Chromatin Dysfunction. Am J Hum Genet 100:907-925 (2017) doi:10.1016/j.ajhg.2017.05.006
